Pathway figure: Regulation of MCL-1 anti-apoptotic activity.MCL-1 pro-survival function is regulated by two mechanisms: control of protein level and inhibition by BH3-only proteins
Paper: Apoptosis and Oncogenesis: Give and Take in the BCL-2 Family. Fabien Llambi, et al. Curr Opin Genet Dev. ;21(1):12-20. PMC3040981, F2
Candidate Homo sapiens genes, from OCR of the figure and alias matching: MTOR, USP9X, RPTOR, MCL1

Caption: Regulation of MCL-1 anti-apoptotic activity.MCL-1 pro-survival function is regulated by two mechanisms: control of protein level and inhibition by BH3-only proteins. The PI3K/AKT signaling pathway increases MCL-1 translation through mTOR signaling complex 1. MCL-1 protein level is also tightly regulated by proteasomal degradation. Three E3 ubiquitin ligase complexes MULE, β-TrCP, APC/C and one deubiquitinase USP9X, have been indentified as direct regulators of MCL-1 ubiquitylation. Alternatively, MCL-1 stability is also controlled by ubiquitin-independent proteasomal degradation. The second mode of regulation of MCL-1 pro-survival function is by occlusion of MCL-1 hydrophobic groove by BH3-only proteins. Additionally, shorter versions of MCL-1, generated by alternative splicing, could have a similar function by engaging MCL-1L through their BH3 domains.
